MNXR193069: N,N-dimethyl phenylurea N-demethylase

Reaction: 3-(3-chloro-4-methoxylphenyl)-1-methylurea (MNXM1120444) + formaldehyde (MNXM1364673) + 2 an oxidized ferredoxin [iron-sulfur] cluster (MNXM178) + H2O (WATER) = 2 a reduced ferredoxin [iron-sulfur] cluster (MNXM169) + 2 H(+) (MNXM1) + metoxuron (MNXM61979) + O2 (MNXM735438)
Mass and charge balanced.
Compounds:
- 3-(3-chloro-4-methoxylphenyl)-1-methylurea (MNXM1120444; chebi:157702), C9H11ClN2O2, charge 0, SMILES CNC(=O)NC1=CC=C(OC)C(Cl)=C1
- formaldehyde (MNXM1364673; chebi:16842), CH2O, charge 0, SMILES [H]C([H])=O
- an oxidized ferredoxin [iron-sulfur] cluster (MNXM178; metacycM:Oxidized-ferredoxins), Fe2S2*8, charge 2, SMILES [*][*][Fe+3]1([*][*])[S-2][Fe+3]([*][*])([*][*])[S-2]1
- H2O (WATER; mnx:WATER), H2O, charge 0, SMILES [H]O[H]
- a reduced ferredoxin [iron-sulfur] cluster (MNXM169; metacycM:Reduced-ferredoxins), Fe2S2*8, charge 1, SMILES [*][*][Fe+2]1([*][*])[S-2][Fe+3]([*][*])([*][*])[S-2]1
- H(+) (MNXM1; mnx:PROTON), H, charge 1, SMILES [H+]
- metoxuron (MNXM61979; chebi:6907), C10H13ClN2O2, charge 0, SMILES COC1=CC=C(NC(=O)N(C)C)C=C1Cl
- O2 (MNXM735438; chebi:15379), O2, charge 0, SMILES O=O
EC numbers: 1.14.15.38 (N,N-dimethyl phenylurea N-demethylase)

The same reaction in each source database:
- MetaCyc RXN-21360: metoxuron + 2 a reduced ferredoxin [iron-sulfur] cluster + dioxygen + 2 H+ => N'-(3-chloro-4-methoxylphenyl)-N-methylurea + formaldehyde + 2 an oxidized ferredoxin [iron-sulfur] cluster + H2O
